CRY2
Organism: Homo sapiens
Identifier: Q49AN0
Protein name: Cryptochrome-2

Regulation collected from pathway and interaction resources:
- FBXL3 (F-box/LRR-repeat protein 3) inhibits CRY2 [HINT, SIGNOR; PMID 17463251, 27529127, 32937135, 33961781]
- CUL1+FBXL3+SKP1 complex inhibits CRY2 [SPIKE; PMID 17463251, 20304803]
- FBXL17 (F-box/LRR-repeat protein 17) inhibits CRY2 [SPIKE; PMID 17463251, 20304803]
- FBXW7 (F-box/WD repeat-containing protein 7) acts on CRY2 [BioGRID, REACH; PMID 32776544, 25855785]
- BMAL1 (Basic helix-loop-helix ARNT-like protein 1) activates CRY2 [SPIKE, Wang; PMID 19106159]
- CUL1+RBX1+SKP1 complex inhibits CRY2 [SIGNOR; PMID 17463251]
- DYRK1A (Dual specificity tyrosine-phosphorylation-regulated kinase 1A) acts on CRY2 [Sparser, iPTMnet; PMID 23452856]
- GSK3B (Glycogen synthase kinase-3 beta) acts on CRY2 [phosphoELM; PMID 15980066]
- MAPK1 (Mitogen-activated protein kinase 1) acts on CRY2 [iPTMnet, phosphoELM; PMID 15298678]
- Signalling regulators without a cited paper, each activates CRY2: CLOCK, NPAS2 [Wang]
- BMAL1 (Basic helix-loop-helix ARNT-like protein 1) induces transcription of CRY2 [ExTRI, KEGG, SIGNOR, TRRUST, DoRothEA confidence A; PMID 11798163, 14645221, 16628007, 17660446, 20852621, 22750052]
- CLOCK (Circadian locomoter output cycles protein kaput) induces transcription of CRY2 [ExTRI, KEGG, SIGNOR, TRRUST, DoRothEA confidence A; PMID 11798163, 16628007, 17660446, 20852621, 22750052]
- CLOCK+NPAS2 complex induces transcription of CRY2 [SIGNOR; PMID 20817722]
- NPAS2 (Neuronal PAS domain-containing protein 2) induces transcription of CRY2 [ARACNe-GTEx, KEGG, TRRUST, DoRothEA confidence A; PMID 17660446]
- hsa-miR-106b targets the mRNA of CRY2 [miRTarBase; PMID 32246902]
- Binding partners, no direction known: CRY2 [BioGRID, HINT; PMID 17073458, 36949045]; PER1 [HINT, HPRD, Lit-BM-17, Wang; PMID 23555304, 33961781, 12782655, 25756610]; PER2 [HINT, HPRD, Lit-BM-17, Wang; PMID 10531061, 23555304, 33961781, 10428031]; PPP5C [HINT, HPRD, Lit-BM-17; PMID 16790549, 9383998]; TIMELESS [HPRD, SPIKE; PMID 15798197]

Intercellular roles and location: ecm, intracellular